LINGO-1-Nogo-66-p75 signaling complex

Organism: Homo sapiens

Subunits:
Leucine-rich repeat and immunoglobulin-like domain-containing nogo receptor-interacting protein 1 (LINGO1, UniProt Q96FE5). Functional component of the Nogo receptor signaling complex (RTN4R/NGFR) in RhoA activation responsible for some inhibition of axonal regeneration by myelin-associated factors. Is also an important negative regulator of oligodentrocyte differentiation and axonal myelination. Acts in conjunction with RTN4 and RTN4R in regulating neuronal precursor cell motility during cortical development (By similarity).
Tumor necrosis factor receptor superfamily member 16 (NGFR, UniProt P08138). Plays a role in the regulation of the translocation of GLUT4 to the cell surface in adipocytes and skeletal muscle cells in response to insulin, probably by regulating RAB31 activity, and thereby contributes to the regulation of insulin-dependent glucose uptake (By similarity). Low affinity receptor which can bind to NGF, BDNF, NT-3, and NT-4. Can mediate cell survival as well as cell death of neural cells. Necessary for the circadian oscillation of the clock genes ARNTL/BMAL1, PER1, PER2 and NR1D1 in the suprachiasmatic nucleus (SCN) of the brain and in liver and of the genes involved in glucose and lipid metabolism in the liver.
Reticulon-4 receptor (RTN4R, UniProt Q9BZR6). Receptor for RTN4, OMG and MAG. Mediates axonal growth inhibition and may play a role in regulating axonal regeneration and plasticity in the adult central nervous system. Acts in conjunction with RTN4 and LIGO1 in regulating neuronal precursor cell motility during cortical development (By similarity).